Candidate Homo sapiens genes, from OCR of the figure and alias matching: NDP, TGFB2, SLC4A11, HCCS, FLNA, PAX6, CYP1B1, TFAP2A, FOXC1, PITX3, PITX2, FOXE3, B3GLCT

Caption: Schematic representation of reported interactions between factors associated with Peters anomaly. The genes implicated in PA based on previous reports as well as this study are marked in bold. PITX2 and FOXC1 have been shown to physically bind and modulate the activity of each other () as well as to be regulated by TGFβ (; ), WNT and retinoic acid signaling pathways (; ; ); in connection with the WNT pathway, PITX2 has been reported to physically bind the DKK2 promoter (). Also, PITX2 has been shown to regulate the deposition of collagens by regulating the procollagen lysyl hydroxylase gene (). B3GLCT is a glucosyltransferase which catalyzes the addition of glucose to O-linked fucose via a β-1,3 linkage onto trombospondin type 1 repeats which have been found in the ADAMTS family of proteins (; ); some ADAMTS proteins have been shown to cleave heparan sulfate proteoglycans (HSPGs) (; ) and thus potentially affect TGFβ signaling (; ). NDP represents a WNT ligand (). TFAP2A has been shown to be responsive to retinoic acid, to inhibit the WNT pathway () and be involved in PITX2 regulation (). PAX6 deficiency has been shown to negatively affect FOXE3 () and PITX3 expression (); PITX3 has been reported to directly regulate FOXE3 expression (; ). PAX6 and TFAP2A have been demonstrated to physically interact and promote transcription of some corneal genes (). CYP1B1 participates in the synthesis of retinoic acid (). FLNA appears to negatively regulate FOXC1 by physical binding and sequestering it to heterochromatin and is important for SMAD translocation into the nucleus (; ). FLNA may also be important in maintaining appropriate levels of WNT signaling ()
Paper: Whole exome sequence analysis of Peters anomaly. Eric Weh, et al. Hum Genet. ;133(12):1497-1511. PMC4395516, F7
Pathway figure: Reported interactions between factors associated with Peters anomaly
